MIC12 (SGD:S000000466)
Organism: Saccharomyces cerevisiae S288C
Type: Gene Ontology causal activity model

Annotated activities:
- MIC12 acts in protein-containing complex assembly (output MICOS complex) [mutant phenotype: PMID 26968360]
- MIC12 acts in cristae formation [mutant phenotype: PMID 22009199]
- MIC12 has no recorded molecular function [no data found: GO_REF:0000015]
Other statements:
- MIC12 (located in mitochondrial crista junction) [direct assay: PMID 22009199]
- MIC12 (located in mitochondrion) [high throughput direct assay: PMID 16823961]
- MIC12 (part of MICOS complex) [direct assay: PMID 21987634]